Curated chemical-gene interactions, Comparative Toxicogenomics Database
Organism: Homo sapiens

Interactions in context:
- [the compound co-treated with linalyl acetate co-treated with sabinene co-treated with linalool co-treated with Camphor co-treated with myrcene co-treated with Eucalyptol co-treated with caryophyllene co-treated with spathulenol] results in decreased expression of ACACA mRNA (PMID 38000518)
- [the compound co-treated with linalyl acetate co-treated with sabinene co-treated with linalool co-treated with Camphor co-treated with myrcene co-treated with Eucalyptol co-treated with caryophyllene co-treated with spathulenol] results in increased expression of ACACB mRNA (PMID 38000518)
- [the compound co-treated with linalyl acetate co-treated with sabinene co-treated with linalool co-treated with Camphor co-treated with myrcene co-treated with Eucalyptol co-treated with caryophyllene co-treated with spathulenol] results in decreased expression of ACLY mRNA (PMID 38000518)
- [the compound co-treated with linalyl acetate co-treated with sabinene co-treated with linalool co-treated with Camphor co-treated with myrcene co-treated with Eucalyptol co-treated with caryophyllene co-treated with spathulenol] results in decreased expression of ACTA2 mRNA (PMID 38000518)
- [the compound co-treated with linalyl acetate co-treated with sabinene co-treated with linalool co-treated with Camphor co-treated with myrcene co-treated with Eucalyptol co-treated with caryophyllene co-treated with spathulenol] results in increased expression of AHR mRNA (PMID 38000518)
- [the compound co-treated with linalyl acetate co-treated with sabinene co-treated with linalool co-treated with Camphor co-treated with myrcene co-treated with Eucalyptol co-treated with caryophyllene co-treated with spathulenol] results in increased expression of AKT1 mRNA (PMID 38000518)
- [the compound co-treated with linalyl acetate co-treated with sabinene co-treated with linalool co-treated with Camphor co-treated with myrcene co-treated with Eucalyptol co-treated with caryophyllene co-treated with spathulenol] results in decreased expression of CAT mRNA (PMID 38000518)
- the compound inhibits the reaction [Acetylcholine results in increased activity of CHRNA7 protein] (PMID 28395994)
- the compound inhibits the reaction [Choline results in increased activity of CHRNA7 protein] (PMID 28395994)
- [the compound co-treated with linalyl acetate co-treated with sabinene co-treated with linalool co-treated with Camphor co-treated with myrcene co-treated with Eucalyptol co-treated with caryophyllene co-treated with spathulenol] results in decreased expression of COL1A1 mRNA (PMID 38000518)
- [the compound co-treated with linalyl acetate co-treated with sabinene co-treated with linalool co-treated with Camphor co-treated with myrcene co-treated with Eucalyptol co-treated with caryophyllene co-treated with spathulenol] results in increased expression of CPT1A mRNA (PMID 38000518)
- [the compound co-treated with linalyl acetate co-treated with sabinene co-treated with linalool co-treated with Camphor co-treated with myrcene co-treated with Eucalyptol co-treated with caryophyllene co-treated with spathulenol] results in increased expression of CPT2 mRNA (PMID 38000518)
- [the compound co-treated with linalyl acetate co-treated with sabinene co-treated with linalool co-treated with Camphor co-treated with myrcene co-treated with Eucalyptol co-treated with caryophyllene co-treated with spathulenol] results in increased expression of CTGF mRNA (PMID 38000518)
- [the compound co-treated with linalyl acetate co-treated with sabinene co-treated with linalool co-treated with Camphor co-treated with myrcene co-treated with Eucalyptol co-treated with caryophyllene co-treated with spathulenol] results in increased expression of CYP1A1 mRNA (PMID 38000518)
- [the compound co-treated with linalyl acetate co-treated with sabinene co-treated with linalool co-treated with Camphor co-treated with myrcene co-treated with Eucalyptol co-treated with caryophyllene co-treated with spathulenol] results in increased expression of DGAT1 mRNA (PMID 38000518)
- [the compound co-treated with linalyl acetate co-treated with sabinene co-treated with linalool co-treated with Camphor co-treated with myrcene co-treated with Eucalyptol co-treated with caryophyllene co-treated with spathulenol] results in increased expression of FASN mRNA (PMID 38000518)
- [the compound co-treated with linalyl acetate co-treated with sabinene co-treated with linalool co-treated with Camphor co-treated with myrcene co-treated with Eucalyptol co-treated with caryophyllene co-treated with spathulenol] results in increased expression of FOXO1 mRNA (PMID 38000518)
- the compound inhibits the reaction [gamma-Aminobutyric Acid results in increased activity of [GABRA1 protein binds to GABRB2 protein binds to GABRG2 protein]] (PMID 15588619)
- [the compound co-treated with linalyl acetate co-treated with sabinene co-treated with linalool co-treated with Camphor co-treated with myrcene co-treated with Eucalyptol co-treated with caryophyllene co-treated with spathulenol] results in increased expression of GPX1 mRNA (PMID 38000518)
- [the compound co-treated with linalyl acetate co-treated with sabinene co-treated with linalool co-treated with Camphor co-treated with myrcene co-treated with Eucalyptol co-treated with caryophyllene co-treated with spathulenol] results in increased expression of GSR mRNA (PMID 38000518)
- [the compound co-treated with linalyl acetate co-treated with sabinene co-treated with linalool co-treated with Camphor co-treated with myrcene co-treated with Eucalyptol co-treated with caryophyllene co-treated with spathulenol] results in increased expression of MLYCD mRNA (PMID 38000518)
- [the compound co-treated with linalyl acetate co-treated with sabinene co-treated with linalool co-treated with Camphor co-treated with myrcene co-treated with Eucalyptol co-treated with caryophyllene co-treated with spathulenol] results in increased expression of NFE2L2 mRNA (PMID 38000518)
- [the compound co-treated with linalyl acetate co-treated with sabinene co-treated with linalool co-treated with Camphor co-treated with myrcene co-treated with Eucalyptol co-treated with caryophyllene co-treated with spathulenol] results in increased expression of NFKB1 mRNA (PMID 38000518)
- [the compound co-treated with linalyl acetate co-treated with sabinene co-treated with linalool co-treated with Camphor co-treated with myrcene co-treated with Eucalyptol co-treated with caryophyllene co-treated with spathulenol] results in increased expression of PPARA mRNA (PMID 38000518)
- [the compound co-treated with linalyl acetate co-treated with sabinene co-treated with linalool co-treated with Camphor co-treated with myrcene co-treated with Eucalyptol co-treated with caryophyllene co-treated with spathulenol] results in increased expression of PTGS1 mRNA (PMID 38000518)
- [the compound co-treated with linalyl acetate co-treated with sabinene co-treated with linalool co-treated with Camphor co-treated with myrcene co-treated with Eucalyptol co-treated with caryophyllene co-treated with spathulenol] results in increased expression of SNAI1 mRNA (PMID 38000518)
- [the compound co-treated with linalyl acetate co-treated with sabinene co-treated with linalool co-treated with Camphor co-treated with myrcene co-treated with Eucalyptol co-treated with caryophyllene co-treated with spathulenol] results in increased expression of SOD1 mRNA (PMID 38000518)
- [the compound co-treated with linalyl acetate co-treated with sabinene co-treated with linalool co-treated with Camphor co-treated with myrcene co-treated with Eucalyptol co-treated with caryophyllene co-treated with spathulenol] results in decreased expression of TGFB1 mRNA (PMID 38000518)
- [the compound co-treated with linalyl acetate co-treated with sabinene co-treated with linalool co-treated with Camphor co-treated with myrcene co-treated with Eucalyptol co-treated with caryophyllene co-treated with spathulenol] results in increased expression of ZEB1 mRNA (PMID 38000518)
- [the compound co-treated with linalyl acetate co-treated with sabinene co-treated with linalool co-treated with Camphor co-treated with myrcene co-treated with Eucalyptol co-treated with caryophyllene co-treated with spathulenol] results in increased expression of ZEB2 mRNA (PMID 38000518)

Effects on cell and tissue processes:
- the compound results in increased cell death, in HT29 Cells (PMID 26482939)
- the compound results in increased cell death, in HCT116 Cells (PMID 26482939)
- the compound results in increased cell death, in Lung, Fibroblasts, Cell Line (PMID 26482939)
- the compound results in increased cellular response to DNA damage stimulus, in HT29 Cells (PMID 26482939)
- the compound results in increased cellular response to DNA damage stimulus, in HCT116 Cells (PMID 26482939)
- the compound results in increased cellular response to DNA damage stimulus, in Lung, Fibroblasts, Cell Line (PMID 26482939)
- [the compound co-treated with linalyl acetate co-treated with sabinene co-treated with linalool co-treated with Camphor co-treated with myrcene co-treated with Eucalyptol co-treated with caryophyllene co-treated with spathulenol] results in increased positive regulation of actin filament depolymerization, in Liver, Hepatic Stellate Cells, Cell Line (PMID 38000518)
- [the compound co-treated with linalyl acetate co-treated with sabinene co-treated with linalool co-treated with Camphor co-treated with myrcene co-treated with Eucalyptol co-treated with caryophyllene co-treated with spathulenol] results in increased positive regulation of reactive oxygen species biosynthetic process, in Liver, Hepatic Stellate Cells, Cell Line (PMID 38000518)
- [the compound co-treated with linalyl acetate co-treated with sabinene co-treated with linalool co-treated with Camphor co-treated with myrcene co-treated with Eucalyptol co-treated with caryophyllene co-treated with spathulenol] results in increased positive regulation of triglyceride biosynthetic process, in Liver, Hepatic Stellate Cells, Cell Line (PMID 38000518)

Compound: beta-thujone (MeSH C005790)
